Reaction: reduced [NADPH--hemoprotein reductase] + 2-cis-(+)-abscisate + O2 = oxidized [NADPH--hemoprotein reductase] + (+)-8'-hydroxyabscisate + H2O
Not balanced or not checked.
Compounds:
- reduced [NADPH--hemoprotein reductase] (MNXM1090405; rheaG:11964)
- 2-cis-(+)-abscisate (MNXM725931; chebi:37569), C15H19O4, charge -1, SMILES CC1=CC(=O)CC(C)(C)[C@@]1(O)/C=C/C(C)=C\C(=O)[O-]
- O2 (MNXM735438; chebi:15379), O2, charge 0, SMILES O=O
- oxidized [NADPH--hemoprotein reductase] (MNXM1090406; rheaG:11965)
- (+)-8'-hydroxyabscisate (MNXM733869; chebi:58490), C15H19O5, charge -1, SMILES CC1=CC(=O)C[C@](C)(CO)[C@@]1(O)/C=C/C(C)=C\C(=O)[O-]
- H2O (WATER; mnx:WATER), H2O, charge 0, SMILES [H]O[H]

The same reaction in each source database:
- Rhea: 2-cis-(+)-abscisate + reduced [NADPH--hemoprotein reductase] + O2 = (+)-8'-hydroxyabscisate + oxidized [NADPH--hemoprotein reductase] + H2O + H(+)

Names: (+)-abscisic acid 8'-hydroxylase
EC numbers: 1.14.14.137 ((+)-abscisic acid 8'-hydroxylase)
Source identifiers: Rhea 12897
MetaNetX MNXR165565
